L-arginine degradation via AST pathway in Pseudomonas syringae pv. syringae (strain B728a)

Class: Amino-acid degradation

Sub-pathway: L-glutamate and succinate from L-arginine
Step 2 of 5: N-succinylarginine dihydrolase, gene astB (Psyr_3561), UniProt Q4ZQH9, EC 3.5.3.23
  N(2)-succinyl-L-arginine + 2 H2O + 2 H(+) = N(2)-succinyl-L-ornithine + 2 NH4(+) + CO2 [RHEA:19533]
  Evidence for the pathway: by sequence model
Step 4 of 5: N-succinylglutamate 5-semialdehyde dehydrogenase, gene astD (Psyr_3562), UniProt Q4ZQH8, EC 1.2.1.71
  N-succinyl-L-glutamate 5-semialdehyde + NAD(+) + H2O = N-succinyl-L-glutamate + NADH + 2 H(+) [RHEA:10812]
  Function: Catalyzes the NAD-dependent reduction of succinylglutamate semialdehyde into succinylglutamate.
  Evidence for the pathway: by sequence model
Step 5 of 5: Succinylglutamate desuccinylase, gene astE (Psyr_3559), UniProt Q4ZQI1, EC 3.5.1.96
  N-succinyl-L-glutamate + H2O = L-glutamate + succinate [RHEA:15169]
  Cofactors: Zn(2+)
  Evidence for the pathway: by sequence model
